# Myxopapillary ependymoma
Organism: Homo sapiens
Source: DisGeNet, disease

Members (6):
- BCL7C, EPHB2, GDNF, RAB3A, RTBDN, ZNF668